Regulon: IscR regulon
Species: Salmonella typhimurium LT2
Database: RegPrecise 3
Biological process: Iron-sulfur cluster biogenesis
Effector: Iron-sulfur cluster redox state
Regulator family: Rrf2
Regulator locus tag: STM2544
Regulog: IscR - Enterobacteriales
Regulator type: Transcription factor
Regulation mode: activator (repressor)
Size: 10 genes in 3 operons
Method: comparative genomics reconstruction; positions are relative to the first gene's start codon

Regulated operons:
- nfuA. Site: ATAACCAACTAAAATAGTCAACTAT at -37 (score 6.9). Genes: nfuA (STM3511): NfuA Fe-S protein maturation.
- erpA. Site: ATACTTGAACGAATTACCAGGGTAT at -89 (score 4.9). Genes: erpA (STM0204.S): ErpA, essential respiratory protein A / probable iron binding protein from the HesB_IscA_SufA family.
- iscR-iscS-iscU-iscA-hscB-hscA-fdx-yfhJ. Sites: ATACCTGACTAATTTACTCAAGTAA at -132 (score 6.5); ATAGTTGACCAAATTACTCGGGAAT at -107 (score 6.1). Genes: iscR (STM2544): Iron-sulfur cluster regulator IscR; iscS (STM2543): Cysteine desulfurase (EC 2.8.1.7), IscS subfamily; iscU (STM2542): Iron-sulfur cluster assembly scaffold protein IscU; iscA (STM2541): Iron binding protein IscA for iron-sulfur cluster assembly; hscB (STM2540): co-chaperone protein HscB; hscA (STM2539): Chaperone protein HscA; fdx (STM2538): ferredoxin, 2Fe-2S type, ISC system; yfhJ (STM2537): putative Fe-S cluster assembly protein.
